7-(3-amino-3-carboxypropyl)-wyosine biosynthesis

Source: MetaCyc pathway diagram

Identifier: PWY-7286

Processes:
1. SAM + guanine37 in tRNAPhe => H+ + SAH + an N1-methylguanine37 in tRNAPhe
   catalysed by: PAB2272; YHR070W; PAB0505
2. pyruvate + an N1-methylguanine37 in tRNAPhe + SAM => H2O + 4-demethylwyosine37 in tRNAPhe + met + CO2 + 5'-deoxyadenosine
   catalysed by: PH1705; YPL207W
3. 4-demethylwyosine37 in tRNAPhe + SAM => S-methyl-5'-thioadenosine + H+ + 7-[(3S)-3-amino-3-carboxypropyl]-4-demethylwyosine37 in tRNAPhe
   catalysed by: YML005W; PH0793
4. SAM + 7-[(3S)-3-amino-3-carboxypropyl]-4-demethylwyosine37 in tRNAPhe => SAH + H+ + 7-[(3S)-(3-amino-3-carboxypropyl)]-wyosine37 in tRNAPhe
   catalysed by: PAB2159; YGL050W; PAB0615
